Regulon: Mur regulon
Species: Xanthobacter autotrophicus Py2
Database: RegPrecise 3
Biological process: Manganese homeostasis
Effector: Iron ion, (Fe2+)
Regulator family: FUR
Regulator locus tag: Xaut_1820
Regulog: Mur - Rhizobiales
Regulator type: Transcription factor
Regulation mode: repressor
Size: 4 genes in 1 operons
Method: comparative genomics reconstruction; positions are relative to the first gene's start codon

Regulated operons:
- sitA-sitB-sitC-sitD. Sites: AATGCGAATAAGTTGCAAT at -90 (score 5.4); TTTGCAAATGGATCGCAAA at -51 (score 4.8). Genes: sitA (Xaut_1207): Manganese ABC transporter, periplasmic-binding protein SitA; sitB (Xaut_1206): Manganese ABC transporter, ATP-binding protein SitB; sitC (Xaut_1205): Manganese ABC transporter, inner membrane permease protein SitC; sitD (Xaut_1204): Manganese ABC transporter, inner membrane permease protein SitD.
